MNXR195887: reaction in the MetaNetX namespace

Reaction: Dialdehyde 11678 (MNXM1369977) + H(+) (MNXM1) = 4,21-Dehydrocorynantheine aldehyde (MNXM1370789) + H2O (WATER)
Mass and charge balanced.
Compounds:
- Dialdehyde 11678 (MNXM1369977; chebi:4484), C21H24N2O4, charge 0, SMILES C=C[C@@H](C=O)[C@H](C[C@@H]1NCCC2=C1NC1=CC=CC=C12)/C(=C/O)C(=O)OC
- H(+) (MNXM1; mnx:PROTON), H, charge 1, SMILES [H+]
- 4,21-Dehydrocorynantheine aldehyde (MNXM1370789; chebi:1737), C21H23N2O3, charge 1, SMILES C=C[C@H]1C=[N+]2CCC3=C(NC4=C3C=CC=C4)[C@@H]2C[C@@H]1/C(=C/O)C(=O)OC
- H2O (WATER; mnx:WATER), H2O, charge 0, SMILES [H]O[H]

The same reaction in each source database:
- KEGG R05845: Dialdehyde + H+ <=> 4,21-Dehydrocorynantheine aldehyde + H2O
